Mouse-Cxcl17-macrophage chemotaxis
GO-CAM causal activity model. Organism: Mus musculus.

Steps, upstream to downstream:
1. chemokine activity, enabled by Cxcl17 [PMID 25411203]
   occurs in: macrophage [PMID 25411203]
   part of: macrophage chemotaxis (occurs in respiratory system mucosa (part of lung); results in movement of macrophage) [PMID 25411203]; chemokine-mediated signaling pathway (part of macrophage chemotaxis (occurs in respiratory system mucosa (part of lung); results in movement of macrophage); occurs in macrophage) [PMID 25411203]; positive regulation of cytosolic calcium ion concentration (occurs in macrophage) [PMID 25411203]
   directly positively regulates (+) step 2 (Gpr35 G protein-coupled receptor activity) [PMID 25411203]
2. G protein-coupled receptor activity, enabled by Gpr35 [PMID 25411203]
   occurs in: macrophage [PMID 25411203]
   part of: macrophage chemotaxis (occurs in respiratory system mucosa (part of lung); results in movement of macrophage) [GO_REF:0000008]; chemokine-mediated signaling pathway (part of macrophage chemotaxis (occurs in respiratory system mucosa (part of lung); results in movement of macrophage); occurs in macrophage) [PMID 25411203]; positive regulation of cytosolic calcium ion concentration (occurs in macrophage) [PMID 25411203]

Gene products: Cxcl17, Gpr35